RHEA:50312: 2-oxopentanoate + H(+) = butanal + CO2

Left side:
- 2-oxopentanoate: CHEBI:28644; formula C5H7O3, charge -1; SMILES CCCC(=O)C(=O)[O-]
- H(+) [hydron]: CHEBI:15378; formula H, charge 1; SMILES [H+]
Right side:
- butanal: CHEBI:15743; formula C4H8O, charge 0; SMILES CCCC=O
- CO2 [carbon dioxide]: CHEBI:16526; formula CO2, charge 0; SMILES O=C=O
Reaction SMILES (left to right): CCCC(=O)C(=O)[O-].[H+]>>[H]C(=O)CCC.O=C=O
Status: approved, chemically balanced.
Gene Ontology function: GO:0004737 pyruvate decarboxylase activity
Cross-references: MetaCyc RXN-14985
Specific form of: a 2-oxocarboxylate + H(+) = an aldehyde + CO2 (RHEA:11628)

Enzymes curated in Swiss-Prot (3 proteins, 1 organisms):
- Saccharomyces cerevisiae (strain ATCC 204508 / S288c) (Baker's yeast): PDC1, Pyruvate decarboxylase isozyme 1 (P06169; experimental; PMID:22904058, PMID:23642236); PDC5, Pyruvate decarboxylase isozyme 2 (P16467; experimental; PMID:22904058, PMID:23642236); PDC6, Pyruvate decarboxylase isozyme 3 (P26263; experimental; PMID:22904058, PMID:23642236)

Literature: PMID:23642236
